Drug: Tropatepine hydrochloride
KEGG drug D08653
Also called: Lepticur (TN)

Properties:
  Formula: C22H23NS. HCl
  Exact mass: 369.1318
  Mol weight: 369.95

Efficacy:
  Antiparkinsonian, Muscarinic acetylcholine receptor antagonist

Pathways of the targets:
  Neuroactive ligand-receptor interaction (hsa04080)
  Cholinergic synapse (hsa04725)

Class:
  Neuropsychiatric agent
  DG01491  Muscarinic cholinergic receptor antagonist
  DG01745  Anticholinergic antiparkinson agent

Classification:
  Anatomical Therapeutic Chemical (ATC) classification > N NERVOUS SYSTEM > N04 ANTI-PARKINSON DRUGS > N04A ANTICHOLINERGIC AGENTS > N04AA Tertiary amines > N04AA12 Tropatepine
  Drug groups > Neuropsychiatric agent > DG01491  Muscarinic cholinergic receptor antagonist > DG01745  Anticholinergic antiparkinson agent > DG00858  Tropatepine
  Target-based classification of drugs > G Protein-coupled receptors > Rhodopsin family > Acetylcholine (muscarinic) > CHRM

Comment:
  Atropine derivative; Tricyclic compound
  ATC code: N04AA12
  Chemical structure group: DG00858

Cross-references:
  CAS: 27574-25-0
  PubChem: 96025336
  LigandBox: D08653
  J-GLOBAL: J262.605E
